Decreased, Dopaminergic activity leads to Increased, prolactin secretion
Key event relationship 1121, AOP-Wiki
Upstream event: Decreased, Dopaminergic activity
Downstream event: Increased, prolactin secretion

Part of:
- Anti-dopaminergic activity leading to mammary adenomas and carcinomas in the SD rat (AOP 170)